caffeine degradation V (bacteria, via trimethylurate)

10 reactions in ModelSEED biochemistry, ordered through shared intermediates.

1. caffeine oxidase (rxn21902): H2O + O2 + Caffeine => H2O2 + 1,3,7-Trimethyluric acid
2. trimethylurate monooxygenase (rxn47409): NADH + O2 + H+ + 1,3,7-Trimethyluric acid => H2O + NAD + 1,3,7-trimethyl-5-hydroxyisourate. EC 1.14.13.212
3. 1,3,7-trimethyl-5-hydroxyisourate hydrolase (rxn43653): H2O + 1,3,7-trimethyl-5-hydroxyisourate => H+ + 3,6,8-trimethyl-2-oxo-4-hydroxy-4-carboxy-5-ureidoimidazoline
4. 3,6,8-trimethyl-2-oxo-4-hydroxy-4-carboxy-5-ureidoimidazoline decarboxylase (rxn42913): H+ + 3,6,8-trimethyl-2-oxo-4-hydroxy-4-carboxy-5-ureidoimidazoline => CO2 + S-(+)-3,6,8-trimethylallantoin
5. unnamed reaction (rxn41548): H2O + S-(+)-3,6,8-trimethylallantoin <=> H+ + 1,6,8-trimethylallantoate
6. unnamed reaction (rxn45412): H2O + 1,6,8-trimethylallantoate => Glyoxalate + Methylurea + 1,3-Dimethylurea
7. caffeine:ubiquinone oxidoreductase (rxn21903): H2O + Caffeine + Ubiquinones <=> 1,3,7-Trimethyluric acid + Ubiquinols. EC 1.17.5.2
8. caffeine:ubiquinone oxidoreductase (rxn37082): H2O + Caffeine + Ubiquinone-8 => 1,3,7-Trimethyluric acid + Ubiquinol-8. EC 1.17.5.2
9. caffeine:ubiquinone oxidoreductase (rxn37083): H2O + Ubiquinone-9 + Caffeine => 1,3,7-Trimethyluric acid + ubiquinol(9). EC 1.17.5.2
10. caffeine:ubiquinone oxidoreductase (rxn37084): H2O + Caffeine + Ubidecarenone => 1,3,7-Trimethyluric acid + ubiquinol(10). EC 1.17.5.2

Classes: Caffeine Degradation; Alkaloid Degradation; Nitrogen Containing Secondary Compound Degradation; Secondary Metabolite Degradation; Degradation/Utilization/Assimilation